Annexin A6 (gene ANXA6, UniProt P08133, HMDBP07454, locus 5q33.1); also called 67 kDa calelectrin, Annexin VI, Annexin-6, CPB-II, Calphobindin-II, Chromobindin-20, Lipocortin VI, Protein III, p68, p70

Organism: Homo sapiens
Location: Cytoplasm; Melanosome
General function: Involved in calcium ion binding
Specific function: May associate with CD21. May regulate the release of Ca(2+) from intracellular stores
Domains: Annexin (PF00191)

Associated metabolites:
Calcium

Gene Ontology:
Function: ion binding; cation binding; metal ion binding; binding; calcium ion binding; lipid binding; phospholipid binding; calcium-dependent phospholipid binding

References:
PMID 14702039, PMID 15489334, PMID 19608861, PMID 19690332, PMID 18083107, PMID 15242332, PMID 17081065, PMID 3258820, PMID 2963335, PMID 2528541, PMID 2139657, PMID 8709144